Galactose metabolism in Escherichia coli O6:H1 (strain CFT073 / ATCC 700928 / UPEC)

Class: Carbohydrate metabolism

Member: Galactokinase, gene galK (c0833), UniProt Q8FJS1, EC 2.7.1.6
  alpha-D-galactose + ATP = alpha-D-galactose 1-phosphate + ADP + H(+) [RHEA:13553]
  Location: Cytoplasm
  Evidence for the pathway: by sequence model
